MNXR150669: ent-cassa-12,15-diene 11-hydroxylase

Reaction: ent-cassa-12,15-diene (MNXM1107104) + a reduced flavin (MNXM728238) + O2 (MNXM735438) = ent-11beta-hydroxycassa-12,15-diene (MNXM5736) + an oxidized flavin (MNXM729100) + H2O (WATER)
Not balanced or not checked.
Compounds:
- ent-cassa-12,15-diene (MNXM1107104; chebi:50060), C20H32, charge 0, SMILES C=CC1=CC[C@@H]2[C@H](CC[C@@H]3C(C)(C)CCC[C@@]23C)[C@@H]1C
- a reduced flavin (MNXM728238; chebi:62787), C12H11N4O2*, charge 0, SMILES [*]N1C2=CC(C)=C(C)C=C2NC2=C1NC(=O)NC2=O
- O2 (MNXM735438; chebi:15379), O2, charge 0, SMILES O=O
- ent-11beta-hydroxycassa-12,15-diene (MNXM5736; chebi:63662), C20H32O, charge 0, SMILES C=CC1=C[C@@H](O)[C@@H]2[C@H](CC[C@@H]3C(C)(C)CCC[C@@]23C)[C@@H]1C
- an oxidized flavin (MNXM729100; chebi:60531), C12H8N4O2*, charge -1, SMILES [*]N1C2=CC(C)=C(C)C=C2N=C2C(=O)[N-]C(=O)N=C21
- H2O (WATER; mnx:WATER), H2O, charge 0, SMILES [H]O[H]
EC numbers: 1.14.14.112 (ent-cassa-12,15-diene 11-hydroxylase)

The same reaction in each source database:
- MetaCyc RXN-12884: ent-cassa-12,15-diene + dioxygen + a reduced [NADPH-hemoprotein reductase] => ent-11beta-hydroxy-ent-cassa-12,15-diene + H2O + an oxidized [NADPH-hemoprotein reductase]
